Reaction: 1,2-Diacyl-sn-glycerol (1-octadecanoyl,2-(9Z)-octadecenoyl, 18:0/18:1(9Z)) + Pinolenic acid (18:3(5Z,9Z,12Z)) = Triacylglycerol (18:0/18:1(9Z)/18:3(5Z,9Z,12Z)) + H2O
Not balanced or not checked.
Compounds:
- 1,2-Diacyl-sn-glycerol (1-octadecanoyl,2-(9Z)-octadecenoyl, 18:0/18:1(9Z)) (MNXM145575; biggM:12dgr1801819Z)
- Pinolenic acid (18:3(5Z,9Z,12Z)) (MNXM145797; biggM:pa)
- Triacylglycerol (18:0/18:1(9Z)/18:3(5Z,9Z,12Z)) (MNXM146637; biggM:tag1801819Z1835Z9Z12Z)
- H2O (WATER; mnx:WATER), H2O, charge 0, SMILES [H]O[H]

The same reaction in each source database:
- BiGG: H+ + 1,2-Diacyl-sn-glycerol (1-octadecanoyl,2-(9Z)-octadecenoyl, 18:0/18:1(9Z)) + Pinolenic acid (18:3(5Z,9Z,12Z)) = H2O H2O + Triacylglycerol (18:0/18:1(9Z)/18:3(5Z,9Z,12Z))
- ModelSEED: H2O + Triacylglycerol (18:0/18:1(9Z)/18:3(5Z,9Z,12Z)) = H+ + 1,2-Diacyl-sn-glycerol (1-octadecanoyl,2-(9Z)-octadecenoyl, 18:0/18:1(9Z)) + pinolenic acid (18:3(5Z,9Z,12Z))

Names: Triacylglycerol acylhydrolase (18:0/18:1(9Z)/18:3(5Z,9Z,12Z)); triacylglycerol acylhydrolase (18:0/18:1(9Z)/18:3(5Z,9Z,12Z)); R_TAGAH1801819Z1835Z9Z12Z

Source identifiers: BiGG TAGAH1801819Z1835Z9Z12Z, ModelSEED rxn35109
MetaNetX MNXR104681
